4-nitrophenyl beta-D-xyloside
Rattus norvegicus, Comparative Toxicogenomics Database, MeSH C008646

Interactions in context:
- 4-nitrophenyl beta-D-xyloside inhibits the reaction [FSHB protein results in increased activity of PDE4A protein] (PMID 17261351)
